Organism: Homo sapiens
Category: Metabolite Pathway / Metabolic

Summary:
Metabolites of Alosetron are predicted with biotransformer.

Proteins:
Cytochrome P450 3A4 (CYP3A4, P08684)

Compounds and other labels in the diagram:
Alosetron; Liver

References:
PMID 35536252, PMID 11181494, PMID 3460094, PMID 3267210

Pathway: Alosetron Predicted Metabolism Pathway (SMP0174695, PW176373)